Curated chemical-gene interactions, Comparative Toxicogenomics Database
Organism: Rattus norvegicus

Interactions in context:
- FMO1 protein results in increased oxidation of the compound (PMID 19429252)

Compound: methyl 4-tolylsulfide (MeSH C544071)
